EC 2.4.1.213: glucosylglycerol-phosphate synthase (BRENDA)
Reaction: ADP-alpha-D-glucose + sn-glycerol 3-phosphate = 2-(alpha-D-glucopyranosyl)-sn-glycerol 3-phosphate + ADP
Class: Transferases > Glycosyltransferases > Hexosyltransferases
Synonyms: GG-phosphate synthase, GGPPS, GGPS, Glucosyl-glycerol-phosphate synthase, glucosylglycerol-phosphate synthase/phosphatase
MetaCyc pathways: glucosylglycerol biosynthesis

Hagemann, M.; Erdmann, N. Activation and pathway of glucosylglycerol biosynthesis in the cyanobacterium Synechocystis sp. PCC 6803 (1994), Microbiology, 140, 1427-1431.
Organisms: Synechocystis sp.
Protein: PCC 6803
Natural substrates and products: ADP-glucose + sn-glycerol 3-phosphate -> 2-(beta-D-glucosyl)-sn-glycerol 3-phosphate + ADP

Marin, K.; Zuther, E.; Kerstan, T.; Kunert, A.; Hagemann, M. The ggpS gene from Synechocystis sp. strain PCC 6803 encoding glucosylglycerol-phosphate synthase is involved in osmolyte synthesis (1998), J. Bacteriol., 180, 4843-4849.
Organisms: Synechocystis sp.
Protein: PCC 6803
Natural substrates and products: ADP-glucose + sn-glycerol 3-phosphate -> 2-(beta-D-glucosyl)-sn-glycerol 3-phosphate + ADP
Cloning: expression in Escherichia coli

Schoor, A.; Hagemann, M.; Erdmann, N. Glucosylglycerol-phosphate synthase: target for ion-mediated regulation of osmolyte synthesis in the cyanobacterium Synechocystis sp. strain PCC 6803 (1999), Arch. Microbiol., 171, 101-106.
Organisms: Synechocystis sp.
Protein: PCC 6803
Natural substrates and products: ADP-glucose + sn-glycerol 3-phosphate -> 2-(beta-D-glucosyl)-sn-glycerol 3-phosphate + ADP
Activators (+): NaCl

Hagemann, M.; Effmert, U.; Kerstan, T.; Schoor, A.; Erdmann, N. Biochemical characterization of glucosylglycerol-phosphate synthase of Synechocystis sp. strain PCC 6803: Comparison of crude, purified, and recombinant enzymes (2001), Curr. Microbiol., 43, 278-283.
Organisms: Synechocystis sp.
Protein: PCC 6803
Natural substrates and products: ADP-glucose + sn-glycerol 3-phosphate -> 2-(beta-D-glucosyl)-sn-glycerol 3-phosphate + ADP
Activators (+): NaCl
Storage: 4-6°C, 10 days, 40%
Cloning: expression in Escherichia coli
Purification: partial

Marin, K.; Huckauf, J.; Fulda, S.; Hagemann, M. Salt-dependent expression of glucosylglycerol-phosphate synthase, involved in osmolyte synthesis in the cyanobacterium synechocystis sp. strain PCC 6803 (2002), J. Bacteriol., 184, 2870-2877.
Organisms: Synechocystis sp.
Protein: PCC 6803
Natural substrates and products: ADP-glucose + sn-glycerol 3-phosphate -> 2-(beta-D-glucosyl)-sn-glycerol 3-phosphate + ADP

Hagemann, M.; Ribbeck-Busch, K.; Klaehn, S.; Hasse, D.; Steinbruch, R.; Berg, G. The plant-associated bacterium Stenotrophomonas rhizophila expresses a new enzyme for the synthesis of the compatible solute glucosylglycerol (2008), J. Bacteriol., 190, 5898-5906.
Organisms: Stenotrophomonas rhizophila
Protein: Q5GMP2 (a plant associated bacterium, gene ggpPS)
Natural substrates and products: the rhizobacterium Stenotrophomonas rhizophila accumulates the compatible solutes glucosylglycerol and trehalose under salt stress conditions, overview
Substrates and products: a truncated enzyme version, devoid of the phosphatase part, synthesizes glucosylglycerol-phosphate, in contrast to the full-length wild-type enzyme, that synthesizes glucosylglycerol. The complete GgpPS protein also catalyzes dephosphorylation of glucosylglycerol phosphate, overview
Metals and ions: Mg2+
Activators (+): gene ggpPS is induced by salt shock
Variants: construction of a truncated enzyme version devoid of the phosphatase part, which synthesizes glucosylglycerol-phosphate, in contrast to the full-length protein, that synthesizes glucosylglycerol, dephosphorylation of glucosylglycerol phosphate is detected only with the complete GgpPS protein, overview. Expression of the full-length ggpPS gene leads to complementation of the salt-sensitive phenotype of the mutant defective in the phosphatase step showing a severe drop in salt resistance because of the toxic effect of glucosylglycerol phosphate accumulation
Subunits: the enzyme shows a C-terminal GG-phosphate synthase domain and an N-terminal putative GG-phosphate phosphatase domain
pH optimum: 7.8 (assay at)
Temperature optimum: 30 °C (assay at)
Cloning: gene ggpPS, DNA and amino acid sequence determination and analysis, expression of His-tagged wild-type and truncated mutant enzymes in Escherichia coli strain LMG194, complementation of the glucosylglycerol-defective mutants of the cyanobacterium Synechocystis sp. strain PCC 6803
Purification: recombinant His-tagged wild-type and truncated mutant enzymes from Escherichia coli strain LMG194 by nickel affinity chromatography
Names used: GGPPS

Klaehn, S.; Marquardt, D.M.; Rollwitz, I.; Hagemann, M. Expression of the ggpPS gene for glucosylglycerol biosynthesis from Azotobacter vinelandii improves the salt tolerance of Arabidopsis thaliana (2009), J. Exp. Bot., 60, 1679-1689.
Organisms: Azotobacter vinelandii, Azotobacter vinelandii AvOP
Substrates and products: ADP-glucose + sn-glycerol 3-phosphate -> 2-(beta-D-glucosyl)-sn-glycerol 3-phosphate + ADP [Azotobacter vinelandii, Azotobacter vinelandii AvOP]; UDP-glucose + sn-glycerol 3-phosphate -> 2-(beta-D-glucosyl)-sn-glycerol 3-phosphate + UDP (the combined enzyme glucosylglycerol-phosphate synthase/phosphatase prefers UDP-glucose compared to ADP-glucose) [Azotobacter vinelandii, Azotobacter vinelandii AvOP]
Cloning: expressed in Arabidopsis thaliana ecotype Columbia cytoplasm [Azotobacter vinelandii]
Names used: GGPPS [Azotobacter vinelandii]; glucosylglycerol-phosphate synthase/phosphatase [Azotobacter vinelandii]

Yoshikawa, T.; Ikeda, Y.; Sakata, T.; Maeda, H. Cloning and analysis of the ggpS gene from cyanobacteria Arthrospira spp. involved in the synthesis of an osmolyte glucosylglycerol (2011), Biocontrol. Sci., 16, 55-61.
Organisms: Arthrospira platensis, Arthrospira platensis NIES-39, Arthrospira sp., Synechocystis sp.
Protein: isolated from freshwater lake Chad in Nigeria, gene ggpS [Arthrospira platensis, Arthrospira platensis NIES-39]; TT-1 and YK-1 strains isolated from freshwater and brackish lakes in Myanmar and Nigeria, gene ggpS [Arthrospira sp.]; several strains isolated from freshwater and brackish lakes in Japan and Russia, gene ggpS [Synechocystis sp.]
Function: physiological function (the strains possess a GgpS-based osmoprotective mechanism) [Arthrospira platensis, Arthrospira sp.]; physiological function (the strains possess a GgpS-based osmoprotective mechanism except for strains from freshwater) [Synechocystis sp.]
Cloning: gene ggpS, DNA and amino acid sequence determination and analysis, phylogenetic analysis [Arthrospira platensis, Synechocystis sp., Arthrospira sp.]
Names used: GGPS [Arthrospira platensis, Synechocystis sp., Arthrospira sp.]

Novak, J.F.; Stirnberg, M.; Roenneke, B.; Marin, K. A novel mechanism of osmosensing, a salt-dependent protein-nucleic acid interaction in the cyanobacterium Synechocystis species PCC 6803 (2011), J. Biol. Chem., 286, 3235-3241.
Organisms: Synechocystis sp.
Protein: gene ggpS
Natural substrates and products: ADP-glucose + sn-glycerol 3-phosphate -> 2-(beta-D-glucosyl)-sn-glycerol 3-phosphate + ADP
Substrates and products: ADP-glucose + sn-glycerol 3-phosphate -> 2-(beta-D-glucosyl)-sn-glycerol 3-phosphate + ADP (reaction of second order)
Inhibitors (-): Nucleic acids (GgpS is inhibited by nucleic acids in a sequence- and length-independent manner in vitro and in vivo, it binds DNA, RNA, and heparin via a salt-dependent electrostatic interaction with the negatively charged backbone of the polyanions. Non-competitive inhibition. The inhibition is completely abolished by 20 mM NaCl)
KM: 0.48 mM for ADP-glucose (pH 8.0, 30°C); 0.71 mM for sn-glycerol 3-phosphate (pH 8.0, 30°C)
Function: metabolism (GgpS is the key enzyme of the glucosylglycerol pathway The intermediate is dephosphorylated by the second enzyme of the pathway, the glucosylglycerol-phosphate phosphatase, GgpP); physiological function (the moderately halotolerant cyanobacterium Synechocystis sp. PCC 6803 synthesizes glucosylglycerol as a compatible solute. Mechanism of activity regulation by the nonspecific salt-dependent binding of an enzyme to nucleic acids, overview)
pH optimum: 8 (assay at)
Temperature optimum: 30 °C (assay at)
Cloning: gene ggpS, expression of Strep-tagged GgpS in Synechocystis sp.
Names used: GGPS

Roenneke, B.; Rosenfeldt, N.; Derya, S.M.; Novak, J.F.; Marin, K.; Kraemer, R.; Seibold, G.M. Production of the compatible solute alpha-D-glucosylglycerol by metabolically engineered Corynebacterium glutamicum (2018), Microb. Cell Fact., 17, 94 .
Organisms: Synechocystis sp. PCC 6803
Protein: ggpS (P74258)
Natural substrates and products: ADP-alpha-D-glucose + sn-glycerol 3-phosphate -> 2-(alpha-D-glucopyranosyl)-sn-glycerol 3-phosphate + ADP
Cloning: plasmid-bound expression of ggpS and ggpP from Synechocystis sp. PCC 6803 enables synthesis of alpha-D-glucosylglycerol exclusively in osmotically stressed cells of Corynebacterium glutamicum (pEKEx2-ggpSP), which is probably due to the unique intrinsic control mechanism of GG-phosphate synthase activity in response to intracellular ion concentrations
Names used: GG-phosphate synthase; GGPS

Kirsch, F.; Klaehn, S.; Hagemann, M. Salt-regulated accumulation of the compatible solutes sucrose and glucosylglycerol in cyanobacteria and its biotechnological potential (2019), Front. Microbiol., 10, 2139 .
Organisms: Synechocystis sp. PCC 6803
Protein: ggpS (P74258)
Natural substrates and products: ADP-alpha-D-glucose + sn-glycerol 3-phosphate -> 2-(alpha-D-glucopyranosyl)-sn-glycerol 3-phosphate + ADP
Function: metabolism (the enzyme is synthesized at a basal level under low salt conditions. It is largely inactive and is activated after a salt shock. Since the recombinant enzyme purified from Escherichia coli has NaCl-independent activity, it is concluded that an inhibitor bound to GgpS is removed by NaCl in vivo)
Expression: up-regulated (ggpS mRNA shows a salt-dependent accumulation that roughly follows the kinetics of the intracellular salt ion concentrations in response to salt shocks. The induction of ggpS expression involves several regulatory components in Synechocystis)
Cloning: expression in Escherichia coli
Names used: GG-phosphate synthase; GGPS